Proteins containing histone post translational modification-binding modules

Organism: Plasmodium falciparum 3D7
Source: Malaria Parasite Metabolic Pathways (MPMP)

Category: Genetic Information Processing > Histones and their modifications

Proteins in the map:
- PF3D7_0823300
- PF3D7_0629700: SET domain protein, putative
- PF3D7_0110500: bromodomain protein 3, putative; bdp3
- PF3D7_1212900: bromodomain protein 2, putative
- PF3D7_1234100: bromodomain protein 5
- PF3D7_1033700: bromodomain protein 2
- PF3D7_1475600: bromodomain protein 4, putative, bdp4
- PF3D7_1220900
- PF3D7_1118600
- PF3D7_1140700: chromo domain-containing protein, putative
- PF3D7_1023900
- PF3D7_1136300: tudor staphylococcal nuclease
- PF3D7_0323500: survival motor neuron-like protein
- PF3D7_1322100: set domain-containing protein 2
- PF3D7_1360700: E3 SUMO-protein ligase PIAS, putative
- PF3D7_0310200: phd finger protein, putative
- PF3D7_1008100
- PF3D7_1141800
- PF3D7_1221000: histone-lysine N-methyltransferase, H3 lysine-4 specific
- PF3D7_1433400
- PF3D7_1211600: lysine-specific histone demethylase 1, putative
- PF3D7_0110700
- PF3D7_0409200
- PF3D7_0818200: 14-3-3 protein
- PF3D7_1362100: 14-3-3 protein
- PF3D7_1422900
